A compound

Properties:
* Formula: C11H14O2
* Exact mass: 178.0994
* Mol weight: 178.23

This compound is 3,5-Dimethoxyallylbenzene.
KEGG compound C17782

Cross-references:
* PubChem: 96024101
* ChEBI: 81334
* NIKKAJI: J920.069J
